Pdlim3 (MGI:MGI:1859274)
Organism: Mus musculus
Type: Gene Ontology causal activity model

Annotated activities:
- Pdlim3 has cytoskeletal protein binding; input Actn1 [physical interaction: PMID 11329061]
- Pdlim3 acts causally upstream of or within heart development (results in development of heart right ventricle) [mutant phenotype: PMID 11329061]
- Pdlim3 acts causally upstream of or within actin filament organization [direct assay: PMID 11329061]
- Pdlim3 acts causally upstream of or within not skeletal muscle tissue development (results in development of gastrocnemius muscle) [mutant phenotype: PMID 11238905]
- Pdlim3 has structural constituent of muscle [direct assay: PMID 11238905]
Other statements:
- Pdlim3 (located in Z disc) [author statement supported by traceable reference: PMID 11238905]
- Pdlim3 (located in actin cytoskeleton) [physical interaction: PMID 11329061]